A glycan

Properties:
- Mass: 707.6
- Composition: (Gal)2 (GalNAc)1 (Glc)1

The glycan described above: (Gal)2 (GalNAc)1 (Glc)1
KEGG glycan G02357

Cross-references:
- CCSD
- :
- 493
- 2364
- 3049
- 5590
- 8693
- 10215
- 10988
- 11279
- 13884
- 17879
- 18213
- 18261
- 18683
- 23520
- 25786
- 25968
- 25969
- 25970
- 25971
- 27534
- 31606
- 42193
- 44634
- GlyTouCan:
- G00407UJ
- JCGGDB:
- JCGG-STR009400
